Organism: Aspergillus nidulans (strain FGSC A4 / ATCC 38163 / CBS 112.46 / NRRL 194 / M139) (Emericella nidulans)

Sub-pathway: GMP from XMP (L-Gln route)
Step 1 of 1: GMP synthase [glutamine-hydrolyzing], gene gua1, UniProt Q5B1L4, EC 6.3.5.2
  XMP + L-glutamine + ATP + H2O = GMP + L-glutamate + AMP + diphosphate + 2 H(+) [RHEA:11680]
  Cofactors: Mg(2+)
  Location: Cytoplasm, cytosol
  Function: Catalyzes the conversion of xanthine monophosphate (XMP) to GMP in the presence of glutamine and ATP through an adenyl-XMP intermediate.
  Evidence for the pathway: by similarity

Pathway: GMP biosynthesis (purine metabolism) in Aspergillus nidulans (strain FGSC A4 / ATCC 38163 / CBS 112.46 / NRRL 194 / M139) (Emericella nidulans).
